Curated chemical-gene interactions, Comparative Toxicogenomics Database
Organism: Mus musculus

The compound results in increased activity of protein:
- Cyp1a1 (PMID 16714371)

Interactions in context:
- the compound inhibits the reaction [NADP promotes the reaction [Thiocarbamates analog results in decreased activity of ALDH2 protein]] (PMID 9585485)

Compound: 1-benzylimidazole (MeSH C017062)
